Dextran Sulfate (part 7 of 16)
Mus musculus, Comparative Toxicogenomics Database, MeSH D016264

- Melatonin inhibits the reaction [Dextran Sulfate results in increased expression of IL23A protein] (PMID 36265525)
- IL27RA protein results in decreased susceptibility to Dextran Sulfate (PMID 16306766)
- flavokawain B inhibits the reaction [Dextran Sulfate results in increased expression of IL33 mRNA] (PMID 38583725)
- [titanium dioxide co-treated with Azoxymethane co-treated with Dextran Sulfate] results in decreased expression of IL3RA mRNA (PMID 29950665)
- Cadmium promotes the reaction [Dextran Sulfate results in decreased expression of IL4 protein] (PMID 32711312)
- MIF protein affects the reaction [Dextran Sulfate results in decreased expression of IL4 mRNA] (PMID 12105854)
- [TNFRSF8 protein affects the susceptibility to Dextran Sulfate] which affects the secretion of IL4 protein (PMID 21068411)
- [TNFSF8 protein affects the susceptibility to Dextran Sulfate] which affects the secretion of IL4 protein (PMID 21068411)
- [titanium dioxide co-treated with Azoxymethane co-treated with Dextran Sulfate] results in decreased expression of IL4RA mRNA (PMID 29950665)
- 2-(1'H-indole-3'-carbonyl)thiazole-4-carboxylic acid methyl ester inhibits the reaction [Dextran Sulfate results in increased expression of IL6 protein] (PMID 29672155)
- (3R)-((2,3-dihydro-5-methyl-3-((4-morpholinyl)methyl)pyrrolo-(1,2,3-de)-1,4-benzoxazin-6-yl)(1-naphthalenyl))methanone inhibits the reaction [Dextran Sulfate results in increased expression of IL6 protein] (PMID 27920472)
- 4-methylesculetin inhibits the reaction [Dextran Sulfate results in increased expression of IL6 protein] (PMID 29217385)
- 6-formylindolo(3,2-b)carbazole inhibits the reaction [Dextran Sulfate results in increased expression of IL6 mRNA] (PMID 29680209)
- 7,14-dihydroxydocosa-4,8,10,12,16,19-hexaenoic acid inhibits the reaction [Dextran Sulfate results in increased expression of IL6 protein] (PMID 24038091)
- 7-hydroxyl-1-methylindole-3-acetonitrile inhibits the reaction [Dextran Sulfate results in increased secretion of IL6 protein] (PMID 36543318)
- Allura Red AC Dye promotes the reaction [Dextran Sulfate results in increased expression of IL6 protein] (PMID 36539404)
- [Ampicillin co-treated with Vancomycin co-treated with Neomycin co-treated with Metronidazole] inhibits the reaction [Dextran Sulfate results in increased expression of IL6 protein] (PMID 31442584)
- anandamide inhibits the reaction [Serotonin promotes the reaction [Dextran Sulfate results in increased expression of IL6 protein]] (PMID 30611738)
- apigenin-6,8-di-C-glycopyranoside inhibits the reaction [Dextran Sulfate results in increased secretion of IL6 protein] (PMID 30972795)
- asperuloside inhibits the reaction [Dextran Sulfate results in increased expression of IL6 protein] (PMID 33974900)
- [Azoxymethane co-treated with Dextran Sulfate] results in increased expression of IL6 mRNA (PMID 25026504, 39547268)
- [Azoxymethane co-treated with Dextran Sulfate] results in increased expression of IL6 protein (PMID 25026504, 34273909, 39547268)
- Benzo(a)pyrene inhibits the reaction [Dextran Sulfate results in increased expression of IL6 mRNA] (PMID 34998820)
- Benzo(a)pyrene inhibits the reaction [Dextran Sulfate results in increased expression of IL6 protein] (PMID 34998820)
- Butylated Hydroxyanisole affects the reaction [Dextran Sulfate affects the expression of IL6 protein] (PMID 30844440)
- Cadmium promotes the reaction [Dextran Sulfate results in increased expression of IL6 mRNA] (PMID 32711312)
- celastrol inhibits the reaction [Dextran Sulfate results in increased expression of IL6 protein] (PMID 31715269)
- CEP 33779 inhibits the reaction [[Dextran Sulfate co-treated with Azoxymethane] results in increased expression of IL6 protein] (PMID 22334590)
- Cholecalciferol inhibits the reaction [Dextran Sulfate results in increased expression of IL6 protein] (PMID 33974900, 38588969)
- Coumarins inhibits the reaction [Dextran Sulfate results in increased expression of IL6 protein] (PMID 25231984)
- daphnetin inhibits the reaction [Dextran Sulfate results in increased expression of IL6 protein] (PMID 37209277)
- Dexamethasone inhibits the reaction [Dextran Sulfate results in increased expression of IL6 protein] (PMID 25448682)
- Dextran Sulfate affects the reaction [TLR4 protein affects the expression of IL6 protein] (PMID 31442584)
- [Dextran Sulfate co-treated with Azoxymethane] results in increased expression of IL6 protein (PMID 22334590)
- [Dextran Sulfate co-treated with Lipopolysaccharides] results in increased secretion of IL6 protein (PMID 27611972)
- Dextran Sulfate inhibits the reaction [[Ampicillin co-treated with Vancomycin co-treated with Neomycin co-treated with Metronidazole] results in decreased expression of IL6 protein] (PMID 31442584)
- Dextran Sulfate inhibits the reaction [Lipopolysaccharides results in increased expression of IL6 protein] (PMID 31442584)
- Dextran Sulfate inhibits the reaction [Polymyxin B results in decreased expression of IL6 protein] (PMID 31442584)
- Dextran Sulfate results in increased expression of and results in increased secretion of IL6 protein (PMID 29496522, 38164749, 38663798)
- dihydrotanshinone I inhibits the reaction [Dextran Sulfate results in increased expression of and results in increased secretion of IL6 protein] (PMID 29496522)
- Erianin inhibits the reaction [Dextran Sulfate results in increased expression of IL6 protein] (PMID 32272095)
- evodiamine inhibits the reaction [Dextran Sulfate results in increased expression of IL6 protein] (PMID 35362542)
- Fenofibrate promotes the reaction [Dextran Sulfate results in increased expression of IL6 protein] (PMID 25035112)
- flavokawain B inhibits the reaction [Dextran Sulfate results in increased expression of IL6 mRNA] (PMID 38583725)
- flavokawain B inhibits the reaction [Dextran Sulfate results in increased expression of IL6 protein] (PMID 38583725)
- formononetin inhibits the reaction [Dextran Sulfate results in increased expression of and results in increased secretion of IL6 protein] (PMID 39855309)
- formononetin inhibits the reaction [Dextran Sulfate results in increased expression of IL6 mRNA] (PMID 39855309)
- fraxinellone inhibits the reaction [Dextran Sulfate results in increased expression of IL6 protein] (PMID 25448682)
- geraniol inhibits the reaction [Dextran Sulfate results in increased expression of IL6 protein] (PMID 26190278, 26973525)
- gingerenone A inhibits the reaction [Dextran Sulfate results in increased expression of IL6 protein] (PMID 36135333)
- glyceryl 2-arachidonate inhibits the reaction [Serotonin promotes the reaction [Dextran Sulfate results in increased expression of IL6 protein]] (PMID 30611738)
- GR 113808 inhibits the reaction [Serotonin promotes the reaction [Dextran Sulfate results in increased expression of IL6 protein]] (PMID 30611738)
- Granisetron inhibits the reaction [Serotonin promotes the reaction [Dextran Sulfate results in increased expression of IL6 protein]] (PMID 30611738)
- GW 506033X inhibits the reaction [Dextran Sulfate results in increased expression of IL6 mRNA] (PMID 27920257)
- HU 211 inhibits the reaction [Dextran Sulfate results in increased expression of IL6 protein] (PMID 27995407)
- huanglian-jie-du decoction inhibits the reaction [Dextran Sulfate results in increased expression of IL6 mRNA] (PMID 37263316)
- hydroxysafflor yellow A inhibits the reaction [Dextran Sulfate results in increased secretion of IL6 protein] (PMID 37001609)
- IRF4 protein promotes the reaction [Dextran Sulfate results in increased expression of IL6 mRNA] (PMID 38164749)
- isoliquiritigenin inhibits the reaction [[Azoxymethane co-treated with Dextran Sulfate] results in increased expression of IL6 mRNA] (PMID 25026504)
- isoliquiritigenin inhibits the reaction [[Azoxymethane co-treated with Dextran Sulfate] results in increased expression of IL6 protein] (PMID 25026504)
- isomaltulose inhibits the reaction [Dextran Sulfate results in increased expression of IL6 protein] (PMID 35894244)
- ligustilide inhibits the reaction [Dextran Sulfate results in increased expression of IL6 mRNA] (PMID 33130971)
- ligustilide inhibits the reaction [Dextran Sulfate results in increased expression of IL6 protein] (PMID 33130971)
- Lipopolysaccharides affects the reaction [Dextran Sulfate results in increased expression of IL6 mRNA] (PMID 21359540)
- Lipopolysaccharides promotes the reaction [Dextran Sulfate results in increased expression of IL6 protein] (PMID 31442584)
- Melatonin inhibits the reaction [Dextran Sulfate results in increased expression of IL6 protein] (PMID 36265525)
- Mesalamine inhibits the reaction [[Azoxymethane co-treated with Dextran Sulfate] results in increased expression of IL6 mRNA] (PMID 39547268)
- Mesalamine inhibits the reaction [[Azoxymethane co-treated with Dextran Sulfate] results in increased expression of IL6 protein] (PMID 39547268)
- Mesalamine inhibits the reaction [Dextran Sulfate results in increased expression of IL6 mRNA] (PMID 33130971)
- Mesalamine inhibits the reaction [Dextran Sulfate results in increased expression of IL6 protein] (PMID 33130971)
- Mesalamine inhibits the reaction [Dextran Sulfate results in increased secretion of IL6 protein] (PMID 36543318, 37001609)
- Minocycline inhibits the reaction [Dextran Sulfate results in increased expression of IL6 mRNA] (PMID 19285099)
- neohesperidin inhibits the reaction [[Azoxymethane co-treated with Dextran Sulfate] results in increased expression of IL6 mRNA] (PMID 39547268)
- neohesperidin inhibits the reaction [[Azoxymethane co-treated with Dextran Sulfate] results in increased expression of IL6 protein] (PMID 39547268)
- NFE2L2 protein affects the reaction [Butylated Hydroxyanisole affects the reaction [Dextran Sulfate affects the expression of IL6 protein]] (PMID 30844440)
- NFE2L2 protein affects the reaction [Resveratrol affects the reaction [Dextran Sulfate affects the expression of IL6 protein]] (PMID 30844440)
- Nicotine inhibits the reaction [Dextran Sulfate results in increased expression of IL6 protein] (PMID 31926917)
- nitazoxanide inhibits the reaction [Dextran Sulfate results in increased expression of and results in increased secretion of IL6 protein] (PMID 38663798)
- nitazoxanide inhibits the reaction [Dextran Sulfate results in increased expression of IL6 mRNA] (PMID 38663798)
- notoginsenoside R1 inhibits the reaction [Dextran Sulfate results in increased expression of IL6 mRNA] (PMID 25472953)
- notoginsenoside R1 inhibits the reaction [Dextran Sulfate results in increased expression of IL6 protein] (PMID 25472953)
- oxymatrine inhibits the reaction [Dextran Sulfate results in increased expression of IL6 mRNA] (PMID 23568217)
- Plant Extracts inhibits the reaction [Dextran Sulfate results in increased expression of IL6 mRNA] (PMID 26631293)
- PNU-282987 inhibits the reaction [Dextran Sulfate results in increased expression of IL6 protein] (PMID 25837923)
- Polymyxin B inhibits the reaction [Dextran Sulfate results in increased expression of IL6 protein] (PMID 31442584)
- Qingdai compound inhibits the reaction [Dextran Sulfate results in increased expression of IL6 mRNA] (PMID 32033881)
- [RASSF1 gene mutant form results in increased susceptibility to Dextran Sulfate] which results in increased secretion of IL6 protein (PMID 24146755)
- Resveratrol affects the reaction [Dextran Sulfate affects the expression of IL6 protein] (PMID 30844440)
- Resveratrol inhibits the reaction [Dextran Sulfate results in increased expression of IL6 mRNA] (PMID 38437956)
- Resveratrol inhibits the reaction [Dextran Sulfate results in increased expression of IL6 protein] (PMID 19940103, 26074695)
- Rutin inhibits the reaction [Dextran Sulfate results in increased expression of IL6 mRNA] (PMID 15652231)
- SB 203580 inhibits the reaction [Dextran Sulfate results in increased expression of IL6 protein] (PMID 27920472)
- Serotonin promotes the reaction [Dextran Sulfate results in increased expression of IL6 protein] (PMID 30611738)
- [Streptozocin co-treated with Dextran Sulfate] results in increased expression of IL6 protein (PMID 34964214)
- Sulfasalazine inhibits the reaction [Dextran Sulfate results in increased expression of IL6 protein] (PMID 25231984, 32272095)
- Sulfasalazine inhibits the reaction [Dextran Sulfate results in increased secretion of IL6 protein] (PMID 30972795)
- thiamet G promotes the reaction [Dextran Sulfate results in increased expression of IL6 mRNA] (PMID 38437956)
- TLR4 protein affects the reaction [Dextran Sulfate results in increased expression of IL6 protein] (PMID 31442584)
- TLR4 protein affects the reaction [HU 211 inhibits the reaction [Dextran Sulfate results in increased expression of IL6 protein]] (PMID 27995407)
- [TNFRSF8 protein affects the susceptibility to Dextran Sulfate] which affects the expression of IL6 protein (PMID 21068411)
- [TNFSF8 protein affects the susceptibility to Dextran Sulfate] which affects the expression of IL6 protein (PMID 21068411)
- tussilagone inhibits the reaction [Dextran Sulfate results in increased expression of IL6 mRNA] (PMID 30142311)
- tussilagone inhibits the reaction [Dextran Sulfate results in increased expression of IL6 protein] (PMID 30142311)
- [titanium dioxide co-treated with Azoxymethane co-treated with Dextran Sulfate] results in decreased expression of IL6ST mRNA (PMID 29950665)
- [titanium dioxide co-treated with Azoxymethane co-treated with Dextran Sulfate] results in decreased expression of IL7R mRNA (PMID 29950665)
- [Dextran Sulfate co-treated with bisphenol A] results in decreased expression of ILK protein (PMID 35999755)
- [titanium dioxide co-treated with Azoxymethane co-treated with Dextran Sulfate] results in decreased expression of INHBA mRNA (PMID 29950665)
- [titanium dioxide co-treated with Azoxymethane co-treated with Dextran Sulfate] results in decreased expression of INHBB mRNA (PMID 29950665)
- [titanium dioxide co-treated with Azoxymethane co-treated with Dextran Sulfate] results in decreased expression of INPP5D mRNA (PMID 29950665)
- Erianin inhibits the reaction [Dextran Sulfate results in decreased expression of INSL5 protein] (PMID 32272095)
- [titanium dioxide co-treated with Azoxymethane co-treated with Dextran Sulfate] results in decreased expression of INSL5 mRNA (PMID 29950665)
- Erianin inhibits the reaction [Dextran Sulfate results in increased expression of IRAG1 protein] (PMID 32272095)
- [Azoxymethane co-treated with Dextran Sulfate] results in increased phosphorylation of IRAK1 protein (PMID 34273909)
- [titanium dioxide co-treated with Azoxymethane co-treated with Dextran Sulfate] results in decreased expression of IRAK2 mRNA (PMID 29950665)
- [Azoxymethane co-treated with Dextran Sulfate] results in increased phosphorylation of IRAK4 protein (PMID 34273909)
- IRF4 protein promotes the reaction [Dextran Sulfate results in decreased expression of MRC1 mRNA] (PMID 38164749)
- IRF4 protein promotes the reaction [Dextran Sulfate results in decreased expression of MRC1 protein] (PMID 38164749)
- IRF4 protein promotes the reaction [Dextran Sulfate results in increased expression of NOS2 mRNA] (PMID 38164749)
- IRF4 protein promotes the reaction [Dextran Sulfate results in increased expression of NOS2 protein] (PMID 38164749)
- IRF4 protein promotes the reaction [Dextran Sulfate results in increased expression of TNF mRNA] (PMID 38164749)
- Erianin inhibits the reaction [Dextran Sulfate results in increased expression of IRGM2 protein] (PMID 32272095)
- evodiamine inhibits the reaction [Dextran Sulfate results in decreased expression of IRGM2 protein] (PMID 35362542)
- [titanium dioxide co-treated with Azoxymethane co-treated with Dextran Sulfate] results in decreased expression of IRS1 mRNA (PMID 29950665)
- [titanium dioxide co-treated with Azoxymethane co-treated with Dextran Sulfate] results in decreased expression of IRX6 mRNA (PMID 29950665)
- [titanium dioxide co-treated with Azoxymethane co-treated with Dextran Sulfate] results in increased expression of ITGA10 mRNA (PMID 29950665)
- [titanium dioxide co-treated with Azoxymethane co-treated with Dextran Sulfate] results in decreased expression of ITGA2B mRNA (PMID 29950665)
- [titanium dioxide co-treated with Azoxymethane co-treated with Dextran Sulfate] results in decreased expression of ITGA4 mRNA (PMID 29950665)
- [titanium dioxide co-treated with Azoxymethane co-treated with Dextran Sulfate] results in decreased expression of ITGA5 mRNA (PMID 29950665)
- [titanium dioxide co-treated with Azoxymethane co-treated with Dextran Sulfate] results in decreased expression of ITGA6 mRNA (PMID 29950665)
- 17-hydroxy-4,7,10,13,15,19-docosahexaenoic acid inhibits the reaction [Dextran Sulfate results in increased expression of ITGAL mRNA] (PMID 21724996)
- resolvin D1 inhibits the reaction [Dextran Sulfate results in increased expression of ITGAL mRNA] (PMID 21724996)
- resolvin D2 inhibits the reaction [Dextran Sulfate results in increased expression of ITGAL mRNA] (PMID 21724996)
- [titanium dioxide co-treated with Azoxymethane co-treated with Dextran Sulfate] results in decreased expression of ITGB1 mRNA (PMID 29950665)
- Erianin inhibits the reaction [Dextran Sulfate results in increased expression of ITGB2 protein] (PMID 32272095)
- [titanium dioxide co-treated with Azoxymethane co-treated with Dextran Sulfate] results in decreased expression of ITGB2 mRNA (PMID 29950665)
- [titanium dioxide co-treated with Azoxymethane co-treated with Dextran Sulfate] results in decreased expression of ITGB3 mRNA (PMID 29950665)
- [titanium dioxide co-treated with Azoxymethane co-treated with Dextran Sulfate] results in increased expression of ITGB6 mRNA (PMID 29950665)
- [titanium dioxide co-treated with Azoxymethane co-treated with Dextran Sulfate] results in decreased expression of ITGB8 mRNA (PMID 29950665)
- Erianin inhibits the reaction [Dextran Sulfate results in increased expression of ITIH1 protein] (PMID 32272095)
- [Dextran Sulfate co-treated with bisphenol A] results in increased expression of ITIH3 protein (PMID 35999755)
- [Dextran Sulfate co-treated with bisphenol A] results in increased expression of ITIH4 protein (PMID 35999755)
- Erianin inhibits the reaction [Dextran Sulfate results in increased expression of ITIH4 protein] (PMID 32272095)
- evodiamine inhibits the reaction [Dextran Sulfate results in decreased expression of ITIH4 protein] (PMID 35362542)
- [titanium dioxide co-treated with Azoxymethane co-treated with Dextran Sulfate] results in increased expression of ITPKA mRNA (PMID 29950665)
- [titanium dioxide co-treated with Azoxymethane co-treated with Dextran Sulfate] results in increased expression of ITPR3 mRNA (PMID 29950665)
- Dextran Sulfate results in increased expression of and results in increased phosphorylation of JAK2 protein (PMID 38663798)
- Erianin inhibits the reaction [Dextran Sulfate results in increased phosphorylation of JAK2 protein] (PMID 32272095)
- fucoxanthin inhibits the reaction [Dextran Sulfate results in increased phosphorylation of JAK2 protein] (PMID 39719254)
- nitazoxanide inhibits the reaction [Dextran Sulfate results in increased expression of and results in increased phosphorylation of JAK2 protein] (PMID 38663798)
- Resveratrol inhibits the reaction [Dextran Sulfate results in increased phosphorylation of JAK2 protein] (PMID 38437956)
- Sulfasalazine inhibits the reaction [Dextran Sulfate results in increased phosphorylation of JAK2 protein] (PMID 32272095)
- thiamet G promotes the reaction [Dextran Sulfate results in increased phosphorylation of JAK2 protein] (PMID 38437956)
- xianglian pill inhibits the reaction [Dextran Sulfate results in increased expression of JAK2 mRNA] (PMID 33486267)
- [titanium dioxide co-treated with Azoxymethane co-treated with Dextran Sulfate] results in decreased expression of JAM2 mRNA (PMID 29950665)
- [titanium dioxide co-treated with Azoxymethane co-treated with Dextran Sulfate] results in decreased expression of JAM3 mRNA (PMID 29950665)
- [titanium dioxide co-treated with Azoxymethane co-treated with Dextran Sulfate] results in decreased expression of JAML mRNA (PMID 29950665)
- Dextran Sulfate results in increased expression of and affects the localization of JUN protein (PMID 33130971)
- ligustilide inhibits the reaction [Dextran Sulfate results in increased expression of and affects the localization of JUN protein] (PMID 33130971)
- Mesalamine inhibits the reaction [Dextran Sulfate results in increased expression of and affects the localization of JUN protein] (PMID 33130971)
- [titanium dioxide co-treated with Azoxymethane co-treated with Dextran Sulfate] results in decreased expression of KCNAB1 mRNA (PMID 29950665)
- [titanium dioxide co-treated with Azoxymethane co-treated with Dextran Sulfate] results in increased expression of KCNE3 mRNA (PMID 29950665)
- [titanium dioxide co-treated with Azoxymethane co-treated with Dextran Sulfate] results in decreased expression of KCNH2 mRNA (PMID 29950665)
- [titanium dioxide co-treated with Azoxymethane co-treated with Dextran Sulfate] results in decreased expression of KCNJ9 mRNA (PMID 29950665)
- [titanium dioxide co-treated with Azoxymethane co-treated with Dextran Sulfate] results in decreased expression of KCNK4 mRNA (PMID 29950665)
- [titanium dioxide co-treated with Azoxymethane co-treated with Dextran Sulfate] results in increased expression of KCNK5 mRNA (PMID 29950665)
- evodiamine inhibits the reaction [Dextran Sulfate results in decreased expression of KDM1A protein] (PMID 35362542)
- [titanium dioxide co-treated with Azoxymethane co-treated with Dextran Sulfate] results in increased expression of KISS1 mRNA (PMID 29950665)
- [titanium dioxide co-treated with Azoxymethane co-treated with Dextran Sulfate] results in increased expression of KIT mRNA (PMID 29950665)
- [titanium dioxide co-treated with Azoxymethane co-treated with Dextran Sulfate] results in increased expression of KITL mRNA (PMID 29950665)
- [titanium dioxide co-treated with Azoxymethane co-treated with Dextran Sulfate] results in decreased expression of KLB mRNA (PMID 29950665)
- [titanium dioxide co-treated with Azoxymethane co-treated with Dextran Sulfate] results in increased expression of KLK1 mRNA (PMID 29950665)
- [titanium dioxide co-treated with Azoxymethane co-treated with Dextran Sulfate] results in increased expression of KLK1B21 mRNA (PMID 29950665)
- [titanium dioxide co-treated with Azoxymethane co-treated with Dextran Sulfate] results in increased expression of KLK1B22 mRNA (PMID 29950665)
- [titanium dioxide co-treated with Azoxymethane co-treated with Dextran Sulfate] results in increased expression of KLK1B24 mRNA (PMID 29950665)
- [titanium dioxide co-treated with Azoxymethane co-treated with Dextran Sulfate] results in increased expression of KLK1B26 mRNA (PMID 29950665)
- [titanium dioxide co-treated with Azoxymethane co-treated with Dextran Sulfate] results in increased expression of KLK1B3 mRNA (PMID 29950665)
- [titanium dioxide co-treated with Azoxymethane co-treated with Dextran Sulfate] results in increased expression of KLK1B4 mRNA (PMID 29950665)
- [titanium dioxide co-treated with Azoxymethane co-treated with Dextran Sulfate] results in increased expression of KLK1B5 mRNA (PMID 29950665)
- [titanium dioxide co-treated with Azoxymethane co-treated with Dextran Sulfate] results in increased expression of KLK1B8 mRNA (PMID 29950665)
- [titanium dioxide co-treated with Azoxymethane co-treated with Dextran Sulfate] results in decreased expression of KLRA4 mRNA (PMID 29950665)
- Erianin inhibits the reaction [Dextran Sulfate results in increased expression of KPNA1 protein] (PMID 32272095)
- Erianin inhibits the reaction [Dextran Sulfate results in decreased expression of KRAS protein] (PMID 32272095)
- [titanium dioxide co-treated with Azoxymethane co-treated with Dextran Sulfate] results in increased expression of KRAS mRNA (PMID 29950665)
- [titanium dioxide co-treated with Azoxymethane co-treated with Dextran Sulfate] results in increased expression of L1CAM mRNA (PMID 29950665)
- [titanium dioxide co-treated with Azoxymethane co-treated with Dextran Sulfate] results in decreased expression of LAMA5 mRNA (PMID 29950665)
- [titanium dioxide co-treated with Azoxymethane co-treated with Dextran Sulfate] results in decreased expression of LAMB2 mRNA (PMID 29950665)
- [titanium dioxide co-treated with Azoxymethane co-treated with Dextran Sulfate] results in increased expression of LAMB3 mRNA (PMID 29950665)
- [titanium dioxide co-treated with Azoxymethane co-treated with Dextran Sulfate] results in decreased expression of LAMC1 mRNA (PMID 29950665)
- evodiamine inhibits the reaction [Dextran Sulfate results in decreased expression of LAMP2 protein] (PMID 35362542)
- evodiamine inhibits the reaction [Dextran Sulfate results in decreased expression of LAMTOR2 protein] (PMID 35362542)
- Erianin inhibits the reaction [Dextran Sulfate results in decreased expression of LARP1 protein] (PMID 32272095)
- [Dextran Sulfate co-treated with bisphenol A] results in decreased expression of LASP1 protein (PMID 35999755)
- [titanium dioxide co-treated with Azoxymethane co-treated with Dextran Sulfate] results in decreased expression of LAT2 mRNA (PMID 29950665)
- Allura Red AC Dye promotes the reaction [Dextran Sulfate results in increased expression of LCN2 protein] (PMID 36539404)
- Fatty Acids, Omega-3 inhibits the reaction [Dextran Sulfate results in decreased activity of LCT protein] (PMID 30489199)
- [titanium dioxide co-treated with Azoxymethane co-treated with Dextran Sulfate] results in increased expression of LDHAL6B mRNA (PMID 29950665)
- [titanium dioxide co-treated with Azoxymethane co-treated with Dextran Sulfate] results in decreased expression of LDHB mRNA (PMID 29950665)
- gingerol inhibits the reaction [Dextran Sulfate results in increased activity of LDHC protein] (PMID 28421826)
- Sulfasalazine inhibits the reaction [Dextran Sulfate results in increased activity of LDHC protein] (PMID 28421826)
- celastrol inhibits the reaction [[Dextran Sulfate co-treated with Azoxymethane] results in increased expression of LEF1 mRNA] (PMID 31715269)
- celastrol inhibits the reaction [[Dextran Sulfate co-treated with Azoxymethane] results in increased expression of LEF1 protein] (PMID 31715269)
- [Dextran Sulfate co-treated with Azoxymethane] results in increased expression of LEF1 mRNA (PMID 31715269)
- [Dextran Sulfate co-treated with Azoxymethane] results in increased expression of LEF1 protein (PMID 31715269)
- [Azoxymethane co-treated with Dextran Sulfate] results in increased expression of LEP mRNA (PMID 19931517)
- [Azoxymethane co-treated with Dextran Sulfate] results in increased expression of LEP protein (PMID 19931517)
- evodiamine inhibits the reaction [Dextran Sulfate results in decreased expression of LGMN protein] (PMID 35362542)
- [titanium dioxide co-treated with Azoxymethane co-treated with Dextran Sulfate] results in increased expression of LGR4 mRNA (PMID 29950665)
- [titanium dioxide co-treated with Azoxymethane co-treated with Dextran Sulfate] results in decreased expression of LGR6 mRNA (PMID 29950665)
- gingerol inhibits the reaction [Dextran Sulfate results in decreased expression of LHB protein] (PMID 28421826)
- Sulfasalazine inhibits the reaction [Dextran Sulfate results in decreased expression of LHB protein] (PMID 28421826)
- [titanium dioxide co-treated with Azoxymethane co-treated with Dextran Sulfate] affects the expression of LHCGR mRNA (PMID 29950665)
- [titanium dioxide co-treated with Azoxymethane co-treated with Dextran Sulfate] results in decreased expression of LIMK1 mRNA (PMID 29950665)
- Qingdai compound inhibits the reaction [Dextran Sulfate results in increased expression of LOX mRNA] (PMID 32033881)
- [titanium dioxide co-treated with Azoxymethane co-treated with Dextran Sulfate] results in decreased expression of LOX mRNA (PMID 29950665)
- [titanium dioxide co-treated with Azoxymethane co-treated with Dextran Sulfate] results in decreased expression of LOXL1 mRNA (PMID 29950665)
- [titanium dioxide co-treated with Azoxymethane co-treated with Dextran Sulfate] results in decreased expression of LPAR2 mRNA (PMID 29950665)
- [titanium dioxide co-treated with Azoxymethane co-treated with Dextran Sulfate] results in increased expression of LPAR3 mRNA (PMID 29950665)
- [titanium dioxide co-treated with Azoxymethane co-treated with Dextran Sulfate] results in decreased expression of LPAR4 mRNA (PMID 29950665)
- [titanium dioxide co-treated with Azoxymethane co-treated with Dextran Sulfate] results in increased expression of LRP1 mRNA (PMID 29950665)
- [titanium dioxide co-treated with Azoxymethane co-treated with Dextran Sulfate] results in decreased expression of LRP2 mRNA (PMID 29950665)
- celastrol inhibits the reaction [[Dextran Sulfate co-treated with Azoxymethane] results in increased expression of LRP5 mRNA] (PMID 31715269)
